MNXR133650: L-xylulose reductase

Reaction: D-threitol + NADP(+) = H(+) + NADPH + D-threose
Mass and charge balanced.
Compounds:
- D-threitol (MNXM1371603; chebi:48300), C4H10O4, charge 0, SMILES OC[C@@H](O)[C@H](O)CO
- NADP(+) (MNXM5; chebi:58349), C21H25N7O17P3, charge -3, SMILES NC(=O)C1=CC=C[N+]([C@@H]2O[C@H](COP(=O)([O-])OP(=O)([O-])OC[C@H]3O[C@@H](N4C=NC5=C4N=CN=C5N)[C@H](OP(=O)([O-])[O-])[C@@H]3O)[C@@H](O)[C@H]2O)=C1
- H(+) (MNXM1; mnx:PROTON), H, charge 1, SMILES [H+]
- NADPH (MNXM738702; chebi:57783), C21H26N7O17P3, charge -4, SMILES NC(=O)C1=CN([C@@H]2O[C@H](COP(=O)([O-])OP(=O)([O-])OC[C@H]3O[C@@H](N4C=NC5=C4N=CN=C5N)[C@H](OP(=O)([O-])[O-])[C@@H]3O)[C@@H](O)[C@H]2O)C=CC1
- D-threose (MNXM741633; chebi:28587), C4H8O4, charge 0, SMILES O=C[C@@H](O)[C@H](O)CO
EC numbers: 1.1.1.10 (L-xylulose reductase)

The same reaction in each source database:
- SABIO-RK 8046: NADP+ + Threitol = H+ + NADPH + D-Threose
